EC 6.1.1.2, tryptophan---tRNA ligase (SABIO-RK enzyme)
Other names: L-tryptophan:tRNATrp ligase (AMP-forming); tryptophanyl-tRNA synthetase; L-tryptophan-tRNATrp ligase (AMP-forming); tryptophanyl-transfer ribonucleate synthetase; tryptophanyl-transfer ribonucleic acid synthetase; tryptophanyl-transfer RNA synthetase; tryptophanyl ribonucleic synthetase; tryptophanyl-transfer ribonucleic synthetase; tryptophanyl-tRNA synthase; tryptophan translase; TrpRS
Class: Ligases > Forming carbon-oxygen bonds > Ligases forming aminoacyl-tRNA and related compounds

Reactions measured:
- ATP + L-Tryptophan + tRNA(Trp) <-> Diphosphate + AMP + L-Tryptophanyl-tRNA(Trp)
- ATP + L-Tryptophan <-> Diphosphate + L-Tryptophanyl-AMP